EC 1.13.12.16: nitronate monooxygenase (BRENDA) (part 1 of 3)
Reaction: ethylnitronate + O2 = acetaldehyde + nitrite + other products
Class: Oxidoreductases > Acting on single donors with incorporation of molecular oxygen (oxygenases) > With incorporation of one atom of oxygen (internal monooxygenases or internal mixed-function oxidases)
Synonyms: 2-nitropropane dioxygenase, EC 1.13.11.32, NAO, ncd2, nitroalkane oxidase, nitroalkane-oxidizing enzyme, nitronate monooxygenase, nitropropane dioxygenase, NMO, NMO-Nc, NMO-Ws, nmoA, Npd1, Npd2, Npd3, Npd4, Npd5, Npd6, oxidase, nitroalkane, oxygenase, 2-nitropropane di-, P3N monooxygenase, Pa-NMO, PA4202, protein PA4202, Rv1894c, Sa-NAO
KEGG pathways: Nitrogen metabolism
MetaCyc pathways: alkylnitronates degradation; nitroethane degradation

Protein:
- Cyberlindnera mrakii, Neurospora crassa, Cyberlindnera saturnus, Cyberlindnera saturnus mrakii, Mycobacterium tuberculosis [Kido 1984b, Kido 1984c, Francis 2006, Francis 2008, Gadda 2009, Francis 2009a, Francis 2009b, Balogh-Hergovich 1996, Balogh-Hergovich 1998, Francis 2012, Smitherman 2013, Klinkenberg 2013, Vodovoz 2020, Agniswamy 2018]
- ATCC 10337; Neurospora crassa [Gorlatova 1998]
- ATCC 695; Fusarium oxysporum [Gadda 1999]
- IF0 0895; Cyberlindnera mrakii, Cyberlindnera mrakii IF0 0895 [Kido 1976a, Kido 1978a]
- IFO 0895; Cyberlindnera mrakii [Kido 1976b]
- IFO 5942; Fusarium oxysporum [Kido 1978b]
- 2-npdl (Q9FDD4); Streptomyces ansochromogenes [Li 2011]
- A0A6C0WVH0, G6M90_00g052290 (A0A6C0WVK2), A0A6C0WW14, A0A6C0WWH2; Metarhizium brunneum, Metarhizium brunneum Ma10 [Cervantes Quintero 2020]
- ncd-2 (Q01284); Neurospora crassa, Neurospora crassa DSM 1257 [Torres-Guzman 2021]
- ncd-2 (Q01284) (ncd-2 (Q01284): gene ncd-2); Neurospora crassa [Francis 2005]
- nmoA (Q9HWH9); Pseudomonas aeruginosa [Vercammen 2015, Salvi 2014, Su 2019]
- PA1024 (Q9I4V0); Pseudomonas aeruginosa [Ha 2006, Gadda 2009]
- Q12723; Cyberlindnera mrakii [Kido 1984a, Mijatovic 2008]

Reaction and mechanism:
- ethylnitronate + O2 = acetaldehyde + nitrite + other products (catalytic and kinetic reaction mechanism, comparison to the nitroalkane oxigenase, EC 1.7.3.1, and other flavin-dependent enzymes, ionization of nitroethane and ethylnitronate in aqueous solution, overview. Enzymatic turnover begins with the rapid equilibrium association of ethylnitronate and the enzyme. In the oxidative pathway, the transfer of a single electron oxidizes the organic substrate and reduces the enzyme-bound flavin to an anionic semiquinone species, the electron transfer occurs while the substrate radical is still bound in the active site of the enzyme. After formation of the flavosemiquinone species in the active site of NMO, the subsequent oxidation of the one electron reduced flavin occurs when molecular oxygen reacts with the anionic flavosemiquinone to yield an enzyme-associated superoxide species, with second-order rate constants); Neurospora crassa [Gadda 2009]
- ethylnitronate + O2 = acetaldehyde + nitrite + other products (catalytic and kinetic reaction mechanism, comparison to the nitroalkane oxygenase, EC 1.7.3.1, and other flavin-dependent enzymes, ionization of nitroethane and ethylnitronate in aqueous solution, overview); Cyberlindnera saturnus, Pseudomonas aeruginosa [Gadda 2009]
- ethylnitronate + O2 = acetaldehyde + nitrite + other products (catalyze the oxidation of propionate-3-nitronate or other nitronate analogues through a radical mechanism involving a catalytic flavosemiquinone without formation of a canonical C4a-(hydro)peroxyflavin); Pseudomonas aeruginosa [Salvi 2014]
- ethylnitronate + O2 = acetaldehyde + nitrite + other products (ordered bi bi mechanism in which 2-nitropropane first combines with the enzyme and the enzyme 2-nitropropane complex reacts with oxygen to form a ternary complex); Cyberlindnera mrakii [Kido 1978a]
- ethylnitronate + O2 = acetaldehyde + nitrite + other products (superoxide as reactive intermediate); Cyberlindnera mrakii [Kido 1978a, Kido 1984c]

Natural substrates and products:
- active on primary and secondary nitroalkanes, with a marked preference for unbranched primary nitroalkanes; Fusarium oxysporum [Gadda 1999]
- both the neutral and anionic forms of nitroalkanes act as substrates for the oxidative denitrification reaction catalyzed by Neurospora crassa NMO. NMO does not produce and release hydrogen peroxide during turnover with linear alkyl nitronates of various lengths between 2 and 6 carbon atoms or with propyl-2-nitronate. With the exception of propyl-1- and propyl-2-nitronate, there is no release of superoxide during turnover of NMO at pH 8.0 and 30°C with linear alkyl nitronates with chain lengths between 2 and 6 carbon atoms; Neurospora crassa [Gadda 2009]
- enzyme catalyzes the oxygenative denitrification of anionic nitroalkanes much more effectively than that of the neutral ones; Cyberlindnera mrakii [Kido 1984a]
- enzyme is more specific for nitronates than nitroalkanes; Neurospora crassa [Francis 2005]
- only alkyl nitronates are used as substrates in the oxidative denitrification reaction catalyzed by Williopsis saturnus var. mrakii NMO, nitroalkanes are no substrates. The different substrate specificity compared to other NMOs might result from the presence of a His residue in the active site and conformational differences. NMO does not produce and release hydrogen peroxide during turnover with linear alkyl nitronates of various lengths between 2 and 6 carbon atoms or with propyl-2-nitronate. With the exception of propyl-2-nitronate, there is no release of superoxide during turnover of NMO at pH 8.0 and 30°C with linear alkyl nitronates with chain lengths between 2 and 6 carbon atoms; Cyberlindnera saturnus, Cyberlindnera saturnus mrakii [Gadda 2009]
- 3 propionate-3-nitronate + O2 -> 3 malonic semialdehyde + nitrite + 2 nitrate + H2O2; Pseudomonas aeruginosa [Vercammen 2015, Salvi 2014]
- ethylnitronate + O2 + FMNH2 -> acetaldehyde + nitrite + FMN + H2O; Neurospora crassa, Cyberlindnera saturnus, Pseudomonas aeruginosa, Cyberlindnera saturnus mrakii [Gadda 2009]
- ethylnitronate + O2 -> acetaldehyde + nitrite + other products; Pseudomonas aeruginosa [Su 2019]
- nitroethane + O2 -> acetaldehyde + nitrite; Neurospora crassa, Pseudomonas aeruginosa [Gadda 2009]
- propionate 3-nitronate + O2 -> ?; Cyberlindnera saturnus [Agniswamy 2018]
- propyl-1-nitronate + O2 + FMNH2 -> ? + nitrite + FMN + H2O; Neurospora crassa [Gadda 2009]
- propyl-2-nitronate + O2 + FMNH2 -> ? + nitrite + FMN + H2O; Neurospora crassa, Cyberlindnera saturnus, Cyberlindnera saturnus mrakii [Gadda 2009]

Substrates and products:
- 2-nitropropane dioxygenase utilizes a branched catalytic mechanism with nitroethane as substrate. The branch point occurs at the enzyme-ethylnitronate complex and involves either the release of the nitronate or an oxidative denitrification reaction. The partitioning of the enzyme-nitronate complex results in the formation of multiple products from independent catalytic pathways with nitroethane as substrate for the enzyme. In the nonoxidative pathway, nitroethane is deprotonated by histidine 196 to generate ethylnitronate which is subsequently released from the enzyme as a reaction product; Neurospora crassa [Francis 2008]
- anaerobic substrate reduction and kinetic data using a Clark oxygen electrode to measure rates of oxygen consumption indicated that the enzyme is active on a broad range of alkyl nitronates, with a marked preference for unbranched substrates over propyl-2-nitronate. The enzyme utilizes alkyl nitronates for catalysis, but not nitroalkanes; Cyberlindnera mrakii [Mijatovic 2008]
- anaerobic substrate reduction and kinetic data using a Clark oxygen electrode to measure rates of oxygen consumption indicates that the enzyme is active on a broad range of alkyl nitronates, with a marked preference for unbranched substrates over propyl-2-nitronate. The enzyme utilizes alkyl nitronates for catalysis, but not nitroalkanes; Cyberlindnera mrakii [Mijatovic 2008]
- anionic forms of nitroalkanes are much better substrates than are neutral forms, enzyme does not act on aromatic compounds; Neurospora crassa [Gorlatova 1998]
- anionic forms of nitroalkanes are much better substrates than are neutral forms, enzyme does not act on aromatic compounds. Measuring nitrite production with 20 mM anionic nitro compounds as substrates; Neurospora crassa [Gorlatova 1998]
- kinetic evidence for an anion binding pocket in the active site of nitronate monooxygenase; Neurospora crassa, Cyberlindnera mrakii [Francis 2009b]
- no activity, nitromethane is inert to the enzyme. The nitroalkanes are not oxidized under anaerobic conditions; Cyberlindnera mrakii [Kido 1976b]
- sodium dithionite also reduces both the enzyme-bound FAD and Fe3+ under anaerobic conditions; Cyberlindnera mrakii, Cyberlindnera mrakii IF0 0895 [Kido 1976a]
- the enzyme can catalyze the oxidation of neutral or anionic nitroalkanes and alkyl nitronates to their corresponding carbonyl and nitro compounds; Neurospora crassa, Neurospora crassa DSM 1257 [Torres-Guzman 2021]
- the enzyme is active on propionate-3-nitronate and other alkyl nitronates, but cannot oxidize nitroalkanes, e.g. 3-nitropropionate, nitroethane, 1-nitropropane, 1-nitrobutane, 1-nitropentane, or 2-nitropropane. Anaerobic reduction of the enzyme with propionate-3-nitronate yields a flavosemiquinone; Pseudomonas aeruginosa [Salvi 2014]
- the reduced enzyme can reduce the substrate under anaerobically conditions, substrate specificity with nitroalkanes and alkyl nitronates, O2 is delivered from air-saturated buffer in the assay reaction, enzyme catalyzes the 2-step oxidative denitrification of nitroalkanes to their corresponding carbonyl compounds and nitrite; Neurospora crassa [Francis 2005]
- 1-hydroxybutyl-2-nitronate + O2 -> 3-hydroxy-butane-2-one + HNO2; Neurospora crassa [Gorlatova 1998]
- 1-hydroxybutyl-2-nitronate + O2 -> ? + HNO2 (anionic, expression on the basis of the reactivity of propyl-2-nitronate with 2-nitropropane dioxygenase: 31.5); Cyberlindnera mrakii [Kido 1984c]
- 1-hydroxyethyl-2-nitronate + O2 -> glycoaldehyde + HNO2; Neurospora crassa [Gorlatova 1998]
- 1-nitrobutane + O2 -> ? + HNO2; Fusarium oxysporum [Gadda 1999]
- 1-nitrobutane + O2 -> butyraldehyde + HNO2; Neurospora crassa [Francis 2005]
- 1-nitrobutane + O2 -> butyraldehyde + HNO2 (neutral and anionic form); Neurospora crassa [Francis 2005]
- 1-nitrobutane + O2 -> butyraldehyde + nitrite; Neurospora crassa [Francis 2005]
- 1-nitroethane + O2 -> ?; Neurospora crassa, Neurospora crassa DSM 1257 [Torres-Guzman 2021]
- 1-nitrohexane + O2 -> ? + HNO2; Fusarium oxysporum [Gadda 1999]
- 1-nitrohexane + O2 -> hexanaldehyde + HNO2; Neurospora crassa [Francis 2005]
- 1-nitrohexane + O2 -> hexanaldehyde + HNO2 (neutral and anionic form); Neurospora crassa [Francis 2005]
- 1-nitrohexane + O2 -> hexanaldehyde + nitrite; Neurospora crassa [Francis 2005]
- 1-nitropentane + O2 -> ? + HNO2; Fusarium oxysporum [Gadda 1999]
- 1-nitropentane + O2 -> ? + HNO2 (3% of the activity with 2-nitropropane); Neurospora crassa [Gorlatova 1998]
- 1-nitropentane + O2 -> pentanaldehyde + HNO2; Neurospora crassa [Francis 2005]
- 1-nitropentane + O2 -> pentanaldehyde + HNO2 (neutral and anionic form); Neurospora crassa [Francis 2005]
- 1-nitropentane + O2 -> pentanaldehyde + nitrite; Neurospora crassa [Francis 2005]
- 1-nitropropane + O2 + H2O -> propionaldehyde + HNO2 + H2O2; Fusarium oxysporum [Kido 1978b]
- 1-nitropropane + O2 -> 1,1-dinitropropane + HNO2; Cyberlindnera mrakii [Kido 1984b]
- 1-nitropropane + O2 -> ?; Neurospora crassa, Neurospora crassa DSM 1257 [Torres-Guzman 2021]
- 1-nitropropane + O2 -> ? + HNO2; Fusarium oxysporum [Gadda 1999]
- 1-nitropropane + O2 -> propionaldehyde + HNO2; Fusarium oxysporum, Cyberlindnera mrakii, Neurospora crassa, Streptomyces ansochromogenes, Metarhizium brunneum, Metarhizium brunneum Ma10 [Kido 1978b, Kido 1976b, Francis 2005, Li 2011, Cervantes Quintero 2020]
- 1-nitropropane + O2 -> propionaldehyde + HNO2 (21% of the activity with 2-nitropropane); Neurospora crassa [Gorlatova 1998]
- 1-nitropropane + O2 -> propionaldehyde + HNO2 (23.4% of the activity with 2-nitropropane); Cyberlindnera mrakii, Cyberlindnera mrakii IF0 0895 [Kido 1976a]
- 1-nitropropane + O2 -> propionaldehyde + HNO2 (57.9% of activity with 2-nitropropane); Cyberlindnera mrakii [Kido 1984a]
- 1-nitropropane + O2 -> propionaldehyde + HNO2 (57.9% of activity with 2-nitropropane (anionic form)); Cyberlindnera mrakii [Kido 1984a]
- 1-nitropropane + O2 -> propionaldehyde + HNO2 (neutral and anionic form); Neurospora crassa [Francis 2005]
- 1-nitropropane + O2 -> propionaldehyde + nitrite; Neurospora crassa [Francis 2005]
- 2 butyl-1-nitronate + O2 -> 2 butanal + 2 nitrite; Cyberlindnera mrakii [Francis 2009b]
- 2 Cu((CH3)2CNO2)(PPh3)2 + O2 -> 2 Cu(O2N)(PPh3)2 + 2 propan-2-one (using a copper(I) aci-2-nitropropanate complex); Cyberlindnera mrakii [Balogh-Hergovich 1998]
- 2 ethylnitronate + O2 -> 2 ethanal + 2 nitrite; Cyberlindnera mrakii [Francis 2009b]
- 2 propyl-1-nitronate + O2 -> 2 propanal + 2 nitrite; Cyberlindnera mrakii [Francis 2009b]
- 2-hydroxybutyl-3-nitronate + O2 -> ? + HNO2 (anionic, expression on the basis of the reactivity of propyl-2-nitronate with 2-nitropropane dioxygenase: 26.7); Cyberlindnera mrakii [Kido 1984c]
- 2-hydroxypentyl-3-nitronate + O2 -> 2-hydroxy-pentane-3-one + HNO2; Neurospora crassa [Gorlatova 1998]
- 2-hydroxypentyl-3-nitronate + O2 -> ? + HNO2 (anionic, expression on the basis of the reactivity of propyl-2-nitronate with 2-nitropropane dioxygenase: 32.3); Cyberlindnera mrakii [Kido 1984c]
- 2-nitro-1-butanol + O2 -> 1-hydroxy-butane-2-one + HNO2 (2.7% of the activity with 2-nitropropane); Cyberlindnera mrakii [Kido 1984a]
- 2-nitro-1-butanol + O2 -> 1-hydroxy-butane-2-one + HNO2 (2.7% of the activity with 2-nitropropane (anionic form)); Cyberlindnera mrakii [Kido 1984a]
- 2-nitro-1-butanol + O2 -> 1-hydroxy-butane-2-one + HNO2 (31.5% of the activity with 2-nitropropane); Cyberlindnera mrakii [Kido 1984a]
- 2-nitro-1-butanol + O2 -> 1-hydroxy-butane-2-one + HNO2 (31.5% of the activity with 2-nitropropane (anionic form)); Cyberlindnera mrakii [Kido 1984a]
- 2-nitro-1-propanol + O2 -> 1-hydroxy-propane-2-one + HNO2 (7.7% of activity with 2-nitropropane); Cyberlindnera mrakii [Kido 1984a]
- 2-nitro-1-propanol + O2 -> 1-hydroxy-propane-2-one + HNO2 (7.7% of activity with 2-nitropropane (anionic form)); Cyberlindnera mrakii [Kido 1984a]
- 2-nitro-1-propanol + O2 -> ? + HNO2; Fusarium oxysporum [Gadda 1999]
- 2-nitro-1H-indene-1,3(2H)-dione + Cu(0) + N,N,N',N'-tetramethylethylenediamine + O2 -> 1H-indene-1,2,3,-trione + (NO2)CuN,N,N',N'-tetramethylethylenediamine (with N,N-dimethylformamid (conversion: 30%) as solvent); Cyberlindnera mrakii [Balogh-Hergovich 1996]
- 2-nitroethanol + O2 + H2O -> ? + HNO2 + H2O2 (8.4% relative activity (1-nitropropane: 100%)); Fusarium oxysporum [Kido 1978b]
- 2-nitroethanol + O2 -> ? + HNO2; Fusarium oxysporum [Gadda 1999]
- 2-nitroethanol + O2 -> glycoaldehyde + HNO2 (13% of the activity with 2-nitropropane); Neurospora crassa [Gorlatova 1998]
- 2-nitropropane + O2 + H2O -> acetone + HNO2 + H2O2 (96.9% relative activity (1-nitropropane: 100%)); Fusarium oxysporum [Kido 1978b]
- 2-nitropropane + O2 -> ?; Pseudomonas aeruginosa [Gadda 2009]
- 2-nitropropane + O2 -> ? + HNO2; Fusarium oxysporum [Gadda 1999]
- 2-nitropropane + O2 -> acetone + HNO2; Cyberlindnera mrakii, Cyberlindnera mrakii IF0 0895, Fusarium oxysporum, Neurospora crassa, Pseudomonas aeruginosa, Streptomyces ansochromogenes, Mycobacterium tuberculosis, Metarhizium brunneum, Metarhizium brunneum Ma10 [Kido 1984a, Kido 1976a, Kido 1978b, Kido 1984b, Gorlatova 1998, Kido 1976b, Francis 2005, Ha 2006, Li 2011, Klinkenberg 2013, Cervantes Quintero 2020]
- 2-nitropropane + O2 -> acetone + HNO2 (anionic form); Pseudomonas aeruginosa [Ha 2006]
- 2-nitropropane + O2 -> acetone + HNO2 (neutral and anionic form); Neurospora crassa [Francis 2005]
- 2-nitropropane + O2 -> acetone + HNO2 (superoxide as reactive intermediate); Cyberlindnera mrakii, Cyberlindnera mrakii IF0 0895 [Kido 1978a, Kido 1984c]
- 2-nitropropane + O2 -> acetone + nitrite; Neurospora crassa [Francis 2005]
- 3 propionate-3-nitronate + O2 -> 3 malonic semialdehyde + nitrite + 2 nitrate + H2O2 (best substrate); Pseudomonas aeruginosa [Salvi 2014]
- 3-nitro-1-butanol + O2 + H2O -> ? + HNO2 + H2O2 (15.7% relative activity (1-nitropropane: 100%)); Fusarium oxysporum [Kido 1978b]
- 3-nitro-2-butanol + O2 + H2O -> ? + HNO2 + H2O2 (6.5% relative activity (1-nitropropane: 100%)); Fusarium oxysporum [Kido 1978b]
- 3-nitro-2-butanol + O2 -> 3-hydroxy-butane-2-one + HNO2 (13% of the activity with 2-nitropropane); Cyberlindnera mrakii [Kido 1976a]
- 3-nitro-2-butanol + O2 -> 3-hydroxy-butane-2-one + HNO2 (14% of the activity with 2-nitropropane); Neurospora crassa [Gorlatova 1998]
- 3-nitro-2-butanol + O2 -> 3-hydroxy-butane-2-one + HNO2 (26.7% of the activity with 2-nitropropane); Cyberlindnera mrakii [Kido 1984a]
- 3-nitro-2-butanol + O2 -> 3-hydroxy-butane-2-one + HNO2 (26.7% of the activity with 2-nitropropane (anionic form)); Cyberlindnera mrakii [Kido 1984a]
- 3-nitro-2-butanol + O2 -> 3-hydroxy-butane-2-one + HNO2 (slight oxidation); Cyberlindnera mrakii [Kido 1976a]
- 3-nitro-2-butanol + O2 -> ? + HNO2; Fusarium oxysporum [Gadda 1999]
- 3-nitro-2-pentanol + O2 + H2O -> 2-hydroxy-pentane-3-one + HNO2 + H2O2 (116% relative activity (1-nitropropane: 100%)); Fusarium oxysporum [Kido 1978b]
- 3-nitro-2-pentanol + O2 -> 2-hydroxy-pentane-3-one + HNO2; Fusarium oxysporum [Kido 1978b]
- 3-nitro-2-pentanol + O2 -> 2-hydroxy-pentane-3-one + HNO2 (20% of the activity with 2-nitropropane); Neurospora crassa [Gorlatova 1998]
- 3-nitro-2-pentanol + O2 -> 2-hydroxy-pentane-3-one + HNO2 (32.3% of the activity with 2-nitropropane); Cyberlindnera mrakii [Kido 1984a]
- 3-nitro-2-pentanol + O2 -> 2-hydroxy-pentane-3-one + HNO2 (32.3% of the activity with 2-nitropropane (anionic form)); Cyberlindnera mrakii [Kido 1984a]
- 3-nitro-2-pentanol + O2 -> 2-hydroxy-pentane-3-one + HNO2 (40.6% of the activity with 2-nitropropane); Cyberlindnera mrakii [Kido 1976a]
- 3-nitro-2-pentanol + O2 -> ? + HNO2; Fusarium oxysporum [Gadda 1999]
- 3-nitropropionate + O2 + H2O -> ? + HNO2 + H2O2 (0.5% relative activity (1-nitropropane: 100%)); Fusarium oxysporum [Kido 1978b]
- 3-nitropropionate + O2 -> ?; Neurospora crassa, Neurospora crassa DSM 1257 [Francis 2012, Torres-Guzman 2021]
- 3-nitropropionic acid + O2 -> ?; Neurospora crassa [Vodovoz 2020]
- 3-nitropropionic acid + O2 -> ? (11.7% of the activity with 2-nitropropane); Cyberlindnera mrakii [Kido 1976a]
- 3-nitropropionic acid + O2 -> ? (12% of the activity with 2-nitropropane); Neurospora crassa [Gorlatova 1998]
- 3-nitropropionic acid + O2 -> ? (25.5% of the activity with 2-nitropropane); Cyberlindnera mrakii [Kido 1984a]
- 3-nitropropionic acid + O2 -> ? (25.5% of the activity with 2-nitropropane (anionic form)); Cyberlindnera mrakii [Kido 1984a]
- butyl 1-nitronate + O2 -> ?; Neurospora crassa [Torres-Guzman 2021]
- butyl-1-nitronate + O2 -> ?; Pseudomonas aeruginosa [Salvi 2014]
- butyl-1-nitronate + O2 -> ? + nitrite; Neurospora crassa [Francis 2005]
- butyl-1-nitronate + O2 -> ? + nitrite (neutral and anionic form); Neurospora crassa [Francis 2005]
- butyl-1-nitronate + O2 -> NO2- + butanal; Cyberlindnera mrakii [Mijatovic 2008]
- cyclohexyl nitronate + O2 -> ? + HNO2; Neurospora crassa [Gorlatova 1998]
- ethyl nitronate + O2 -> ?; Neurospora crassa [Torres-Guzman 2021]
- ethyl nitronate + O2 -> ? + nitrite; Neurospora crassa, Cyberlindnera saturnus [Francis 2005, Francis 2006, Francis 2008, Smitherman 2013]
- ethyl nitronate + O2 -> ? + nitrite (anionic form of the substrate); Neurospora crassa [Francis 2006]
- ethyl nitronate + O2 -> acetaldehyde + HNO2; Neurospora crassa [Gorlatova 1998]
- ethyl nitronate + O2 -> ethanal + nitrite; Neurospora crassa [Francis 2009b]
- ethylnitronate + Cu(0) + N,N,N',N'-tetramethylethylenediamine + O2 -> acetone + (NO2)CuN,N,N',N'-tetramethylethylenediamine (with N,N-dimethylformamid (conversion: 60%) and pyridine (conversion: 90%) as solvent); Cyberlindnera mrakii [Balogh-Hergovich 1996]
- ethylnitronate + O2 + FMNH2 -> acetaldehyde + nitrite + FMN + H2O (reaction via ethylnitronate radical. Catalytic turnover of NMO with ethylnitronate as substrate occurs through both an oxidative denitrification pathway and a non-oxidative pathway in which the anionic substrate is protonated in the active site of the enzyme to form nitroethane as a reaction product); Neurospora crassa [Gadda 2009]
- ethylnitronate + O2 -> acetaldehyde + HNO2 (anionic, expression on the basis of the reactivity of propyl-2-nitronate with 2-nitropropane dioxygenase: 32.5); Cyberlindnera mrakii [Kido 1984c]
- ethylnitronate + O2 -> acetaldehyde + HNO2 (neutral and anionic form); Neurospora crassa [Francis 2005]
- ethylnitronate + O2 -> acetaldehyde + nitrite + other products; Pseudomonas aeruginosa [Salvi 2014]
- ethylnitronate + O2 -> NO2- + acetaldehyde; Cyberlindnera mrakii [Mijatovic 2008]
- hexyl 1-nitronate + O2 -> ?; Neurospora crassa [Torres-Guzman 2021]
- hexyl-1-nitronate + O2 -> ? + nitrite; Neurospora crassa [Francis 2005]
- hexyl-1-nitronate + O2 -> ? + nitrite (neutral and anionic form); Neurospora crassa [Francis 2005]
- hexyl-1-nitronate + O2 -> NO2- + hexanal; Cyberlindnera mrakii [Mijatovic 2008]
- nitrocyclohexane + O2 + H2O -> cyclohexanone + HNO2 + H2O2 (99.8% relative activity (1-nitropropane: 100%)); Fusarium oxysporum [Kido 1978b]
- nitrocyclohexane + O2 -> ? + HNO2; Fusarium oxysporum [Gadda 1999]
- nitrocyclohexane + O2 -> ? + HNO2 (2% of the activity with 2-nitropropane); Neurospora crassa [Gorlatova 1998]
- nitrocyclohexane + O2 -> cyclohexanone + HNO2; Fusarium oxysporum [Kido 1978b]
- nitrocyclohexane + O2 -> cyclohexanone + HNO2 (1.5% of the activity with 2-nitropropane); Cyberlindnera mrakii [Kido 1984a]
- nitrocyclohexane + O2 -> cyclohexanone + HNO2 (1.5% of the activity with 2-nitropropane (anionic form)); Cyberlindnera mrakii [Kido 1984a]
- nitrocyclopentane + O2 -> ? + HNO2; Fusarium oxysporum [Gadda 1999]
- nitroethane + O2 + H2O -> ? + HNO2 + H2O2 (51.8% relative activity (1-nitropropane: 100%)); Fusarium oxysporum [Kido 1978b]
- nitroethane + O2 + H2O -> ethanal + nitrite + H2O2; Neurospora crassa [Francis 2005, Francis 2006]
- nitroethane + O2 -> ?; Metarhizium brunneum, Metarhizium brunneum Ma10 [Cervantes Quintero 2020]
- nitroethane + O2 -> ? + nitrite; Neurospora crassa [Francis 2008]
- nitroethane + O2 -> acetaldehyde + HNO2; Cyberlindnera mrakii, Fusarium oxysporum, Streptomyces ansochromogenes [Kido 1984c, Gadda 1999, Kido 1976b, Li 2011]
- nitroethane + O2 -> acetaldehyde + HNO2 (27% of the activity with 2-nitropropane); Neurospora crassa [Gorlatova 1998]
- nitroethane + O2 -> acetaldehyde + HNO2 (4.2% of the activity with 2-nitropropane); Cyberlindnera mrakii [Kido 1984a]
- nitroethane + O2 -> acetaldehyde + HNO2 (4.2% of the activity with 2-nitropropane (anionic form)); Cyberlindnera mrakii [Kido 1984a]
- nitroethane + O2 -> acetaldehyde + HNO2 (88% of the activity with nitroethane); Cyberlindnera mrakii, Cyberlindnera mrakii IF0 0895 [Kido 1976a]
- nitroethane + O2 -> acetaldehyde + HNO2 (The kinetic isotope effect on the second-order rate constant for nitronate formation, kcat/Km, decreases from an upper limiting value of 23 at low pH to a lower limiting value of 11 at high pH. The difference in the kinetic isotope effects arises from the branching of an enzyme-ethylnitronate reaction intermediate through oxidative and nonoxidative turnover. This branching is isotope sensitive due to a kinetic isotope effect on nitronate release rather than on flavin reduction. The kinetic isotope effect on ethylnitronate release arises from the deprotonation of histidine 196, which provides electrostatic interactions with the nitronate to keep it bound in the active site for oxidation. The isotope effect on branching results in an inflation of the kinetic isotope observed for the nonoxidative pathway to values that are larger than the intrinsic values associated with C-H bond cleavage); Neurospora crassa [Francis 2009a]
- nitroethane + O2 -> acetaldehyde + HNO2 (formation of 1,1-dinitroethane and nitrate as minor products); Cyberlindnera mrakii [Kido 1984b]
- nitroethane + O2 -> acetaldehyde + HNO2 (neutral form of the substrate); Neurospora crassa [Francis 2006]
- nitroethane + O2 -> acetaldehyde + HNO2 + 1,1-dinitroethane (in contrast with the unambiguous stoichiometry of 2-nitropropane oxidation, the nitroethane oxidation is stoichiometrically complicated; 1,1-dinitroethane and nitrate are formed as minor products); Cyberlindnera mrakii [Kido 1984b]
- nitroethane + O2 -> acetaldehyde + nitrite (2-nitropropane dioxygenase utilizes a branched catalytic mechanism with nitroethane as substrate. The branch point occurs at the enzyme-ethylnitronate complex and involves either the release of the nitronate or an oxidative denitrification reaction. The partitioning of the enzyme-nitronate complex results in the formation of multiple products from independent catalytic pathways with nitroethane as substrate for the enzyme. In the nonoxidative pathway, nitroethane is deprotonated by histidine 196 to generate ethylnitronate which is subsequently released from the enzyme as a reaction product. The oxidative denitrification pathway was established in previous studies of the enzyme and involves the oxidation of ethylnitronate by the enzyme bound flavin to generate acetaldehyde and nitrite as product); Neurospora crassa [Francis 2008]
- nitroethane + O2 -> acetaldehyde + nitrite (catalytic turnover of NMO with nitroethane as substrate occurs with oxidative and non-oxidative pathways with ethylnitronate formation and release in assays of the enzyme with the neutral substrate. The nonoxidative pathway of the enzyme with nitroethane as substrate also involves the H196-catalyzed deprotonation of the nitroalkane and the release of ethylnitronate as a reaction product); Neurospora crassa [Gadda 2009]
- nitroethane + O2 -> ethanal + nitrite; Neurospora crassa [Francis 2005]
- nitroethane + O2 -> ethanal + nitrite (neutral and anionic form); Neurospora crassa [Francis 2005]
- nitroethane + O2 <=> ethylnitronate (2-nitropropane dioxygenase utilizes a branched catalytic mechanism with nitroethane as substrate. The branch point occurs at the enzyme-ethylnitronate complex and involves either the release of the nitronate or an oxidative denitrification reaction. The partitioning of the enzyme-nitronate complex results in the formation of multiple products from independent catalytic pathways with nitroethane as substrate for the enzyme. In the nonoxidative pathway, nitroethane is deprotonated by histidine 196 to generate ethylnitronate which is subsequently released from the enzyme as a reaction product. The oxidative denitrification pathway was established in previous studies of the enzyme and involves the oxidation of ethylnitronate by the enzyme bound flavin to generate acetaldehyde and nitrite as product); Neurospora crassa [Francis 2008]
- nitromethane + O2 + H2O -> ? + HNO2 + H2O2 (7.3% relative activity (1-nitropropane: 100%)); Fusarium oxysporum [Kido 1978b]
- nitromethane + O2 -> ? + HNO2; Fusarium oxysporum [Gadda 1999]
- nitromethane + O2 -> formaldehyde + HNO2 (4.2% of the activity with 2-nitropropane activity); Cyberlindnera mrakii [Kido 1984a]
- nitromethane + O2 -> formaldehyde + HNO2 (4.2% of the activity with 2-nitropropane activity (anionic form)); Cyberlindnera mrakii [Kido 1984a]
- nitromethane + O2 -> formaldehyde + HNO2 (is not a substrate, under anaerobic conditions. The aerobic dialysis of the enzyme treated with nitromethane causes reoxidation of only the Fe2+); Cyberlindnera mrakii [Kido 1976a]
- nitromethane + O2 -> formaldehyde + HNO2 (no activity); Cyberlindnera mrakii [Kido 1976a, Kido 1976b]
- pentane-1-nitronate + Cu(0) + N,N,N',N'-tetramethylethylenediamine + O2 -> pentaldehyde + (NO2)CuN,N,N',N'-tetramethylethylenediamine (with N,N-dimethylformamid (conversion: 28%) and pyridine (conversion: 21%) as solvent); Cyberlindnera mrakii [Balogh-Hergovich 1996]
- pentyl 1-nitronate + O2 -> ?; Neurospora crassa [Torres-Guzman 2021]
- pentyl-1-nitronate + O2 -> ?; Pseudomonas aeruginosa [Salvi 2014]
- pentyl-1-nitronate + O2 -> ? + HNO2; Neurospora crassa [Gorlatova 1998]
- pentyl-1-nitronate + O2 -> ? + nitrite; Neurospora crassa [Francis 2005]
- pentyl-1-nitronate + O2 -> ? + nitrite (neutral and anionic form); Neurospora crassa [Francis 2005]
- pentyl-1-nitronate + O2 -> NO2- + pentanal; Cyberlindnera mrakii [Mijatovic 2008]
- propionate 3-nitronate + O2 -> ?; Cyberlindnera saturnus, Neurospora crassa, Pseudomonas aeruginosa [Smitherman 2013, Vodovoz 2020, Su 2019]
- propionate-3-nitronate + O2 -> ?; Neurospora crassa, Cyberlindnera saturnus, Neurospora crassa DSM 1257 [Gorlatova 1998, Francis 2012, Torres-Guzman 2021]
- propyl 1-nitronate + O2 -> ?; Neurospora crassa [Torres-Guzman 2021]
- propyl-1-nitronate + O2 -> ?; Neurospora crassa, Pseudomonas aeruginosa [Francis 2005, Salvi 2014]
- propyl-1-nitronate + O2 -> ? + nitrite; Neurospora crassa [Francis 2005]
- propyl-1-nitronate + O2 -> ? + nitrite (neutral and anionic form); Neurospora crassa [Francis 2005]
- propyl-1-nitronate + O2 -> NO2- + propionaldehyde; Cyberlindnera mrakii [Mijatovic 2008]
- propyl-1-nitronate + O2 -> propionaldehyde + HNO2; Neurospora crassa [Gorlatova 1998]
- propyl-2-nitronate + Cu(0) + 1,10-phenanthroline + O2 -> propan-2-one + ? (with methanol (conversion: 42%), MeCN (conversion: 24%), and N,N-dimethylformamid (conversion: 43%)); Cyberlindnera mrakii [Balogh-Hergovich 1996]
- propyl-2-nitronate + Cu(0) + 2,2'-bipyridine + O2 -> propan-2-one + ? (with methanol (conversion: 44%), MeCN (conversion: 54%), and N,N-dimethylformamid (conversion: 37%)); Cyberlindnera mrakii [Balogh-Hergovich 1996]
- propyl-2-nitronate + Cu(0) + N,N,N',N'-tetramethylethylenediamine + O2 -> propan-2-one + (NO2)CuN,N,N',N'-tetramethylethylenediamine (with methanol (conversion: 70%), MeCN (conversion: 49%), N,N-dimethylformamid (conversion: 71%), and pyridine (conversion: 67%) as solvent); Cyberlindnera mrakii [Balogh-Hergovich 1996]
- propyl-2-nitronate + Cu(0) + O2 -> propan-2-one + ? (without ligand and without solvent (conversion: 12%)); Cyberlindnera mrakii [Balogh-Hergovich 1996]
- propyl-2-nitronate + O2 -> ?; Pseudomonas aeruginosa [Salvi 2014]
- propyl-2-nitronate + O2 -> ? + nitrite; Neurospora crassa [Francis 2005]
- propyl-2-nitronate + O2 -> ? + nitrite (neutral and anionic form); Neurospora crassa [Francis 2005]

References:
[Kido 1984a] Kido, T.; Tanizawa, K.; Inagaki, K.; Yoshimura, T.; Ishida, M.; Hashizume, K.; Soda, K. 2-Nitropropane dioxygenase from Hansenula mrakii: re-characterization of the enzyme and oxidation of anionic nitroalkanes (1984), Agric. Biol. Chem., 48, 2549-2554.
[Kido 1976a] Kido, T.; Soda, K.; Suzuki, T.; Asada, K. A new oxygenase, 2-nitropropane dioxygenase of Hansenula mrakii. Enzymologic and spectrophotometric properties (1976), J. Biol. Chem., 251, 6994-7000.
[Kido 1978a] Kido, T.; Soda, K.; Asada, K. Properties of 2-nitropropane dioxygenase of Hansenula mrakii. Formation and participation of superoxide (1978), J. Biol. Chem., 253, 226-232.
[Kido 1978b] Kido, T.; Hashizume, K.; Soda, K. Purification and properties of nitroalkane oxidase from Fusarium oxysporum (1978), J. Bacteriol., 133, 53-58.
[Kido 1984b] Kido, T.; Tanizawa, K.; Ishida, M.; Inagaki, K.; Soda, K. Characterization of primary nitroalkane oxidation by 2-nitropropane dioxygenase (1984), Agric. Biol. Chem., 48, 1361-1362.
[Kido 1984c] Kido, T.; Soda, K. Oxidation of anionic nitroalkanes by flavoenzymes, and participation of superoxide anion in the catalysis (1984), Arch. Biochem. Biophys., 234, 468-475.
[Gorlatova 1998] Gorlatova, N.; Tchorzewski, M.; Kurihara, T.; Soda, K.; Esaki, N. Purification, characterization, and mechanism of a flavin mononucleotide-dependent 2-nitropropane dioxygenase from Neurospora crassa (1998), Appl. Environ. Microbiol., 64, 1029-1033.
[Gadda 1999] Gadda, G.; Fitzpatrick, P.F. Substrate specificity of a nitroalkane-oxidizing enzyme (1999), Arch. Biochem. Biophys., 363, 309-313.
[Kido 1976b] Kido, T.; Yamamoto, T.; Soda, K. Purification and properties of nitroalkane-oxidizing enzyme from Hansenula mrakii (1976), J. Bacteriol., 126, 1261-1265.
[Francis 2005] Francis, K.; Russell, B.; Gadda, G. Involvement of a flavosemiquinone in the enzymatic oxidation of nitroalkanes catalyzes by 2-nitropropane dioxygenase (2005), J. Biol. Chem., 280, 5195-5204.
[Francis 2006] Francis, K.; Gadda, G. Probing the chemical steps of nitroalkane oxidation catalyzed by 2-nitropropane dioxygenase with solvent viscosity, pH, and substrate kinetic isotope effects (2006), Biochemistry, 45, 13889-13898.
[Ha 2006] Ha, J.Y.; Min, J.Y.; Lee, S.K.; Kim, H.S.; Kim, d.o.J.; Kim, K.H.; Lee, H.H.; Kim, H.K.; Yoon, H.J.; Suh, S.W. Crystal structure of 2-nitropropane dioxygenase complexed with FMN and substrate. Identification of the catalytic base (2006), J. Biol. Chem., 281, 18660-18667.
[Mijatovic 2008] Mijatovic, S.; Gadda, G. Oxidation of alkyl nitronates catalyzed by 2-nitropropane dioxygenase from Hansenula mrakii (2008), Arch. Biochem. Biophys., 473, 61-68.
[Francis 2008] Francis, K.; Gadda, G. The nonoxidative conversion of nitroethane to ethylnitronate in Neurospora crassa 2-nitropropane dioxygenase is catalyzed by Histidine 196 (2008), Biochemistry, 47, 9136-9144.
[Gadda 2009] Gadda, G.; Francis, K. Nitronate monooxygenase, a model for anionic flavin semiquinone intermediates in oxidative catalysis (2009), Arch. Biochem. Biophys., 493, 53-61.
[Francis 2009a] Francis, K.; Gadda, G. Inflated kinetic isotope effects in the branched mechanism of Neurospora crassa 2-nitropropane dioxygenase (2009), Biochemistry, 48, 2403-2410.
[Francis 2009b] Francis, K.; Gadda, G. Kinetic evidence for an anion binding pocket in the active site of nitronate monooxygenase (2009), Bioorg. Chem., 37, 167-172.
[Balogh-Hergovich 1996] Balogh-Hergovich, E.; Kaizer, J.; Speier, G. Copper mediated conversion of nitro compounds to aldehydes or ketones by dioxygen (1996), Chem. Lett., 25, 573-574.
[Balogh-Hergovich 1998] Balogh-Hergovich, E.; Speier, G.; Huttner, G.; Zsolnai, L. Copper-mediated oxygenation of nitronate to nitrite and acetone in a copper(I) nitronate complex (1998), Inorg. Chem., 37, 6535-6537.
[Li 2011] Li, Y.; Gao, Z.; Hou, H.; Li, L.; Zhang, J.; Yang, H.; Dong, Y.; Tan, H. Crystal structure and site-directed mutagenesis of a nitroalkane oxidase from Streptomyces ansochromogenes (2011), Biochem. Biophys. Res. Commun., 405, 344-348.
[Francis 2012] Francis, K.; Nishino, S.F.; Spain, J.C.; Gadda, G. A novel activity for fungal nitronate monooxygenase: detoxification of the metabolic inhibitor propionate-3-nitronate (2012), Arch. Biochem. Biophys., 521, 84-89.
[Smitherman 2013] Smitherman, C.; Gadda, G. Evidence for a transient peroxynitro acid in the reaction catalyzed by nitronate monooxygenase with propionate 3-nitronate (2013), Biochemistry, 52, 2694-2704.
[Klinkenberg 2013] Klinkenberg, L.G.; Karakousis, P.C. Rv1894c is a novel hypoxia-induced nitronate monooxygenase required for Mycobacterium tuberculosis virulence (2013), J. Infect. Dis., 207, 1525-1534.
[Vercammen 2015] Vercammen, K.; Wei, Q.; Charlier, D.; Doetsch, A.; Hauessler, S.; Schulz, S.; Salvi, F.; Gadda, G.; Spain, J.; Rybtke, M.L.; Tolker-Nielsen, T.; Dingemans, J.; Ye, L.; Cornelis, P. Pseudomonas aeruginosa LysR PA4203 regulator NmoR acts as a repressor of the PA4202 nmoA gene, encoding a nitronate monooxygenase (2015), J. Bacteriol., 197, 1026-1039 .
[Salvi 2014] Salvi, F.; Agniswamy, J.; Yuan, H.; Vercammen, K.; Pelicaen, R.; Cornelis, P.; Spain, J.C.; Weber, I.T.; Gadda, G. The combined structural and kinetic characterization of a bacterial nitronate monooxygenase from Pseudomonas aeruginosa PAO1 establishes NMO class I and II (2014), J. Biol. Chem., 289, 23764-23775 .
[Cervantes Quintero 2020] Cervantes Quintero, K.Y.; Padilla Guerrero, I.E.; Torres Guzman, J.C.; Villa Martinez, B.G.; Valencia Felix, A.; Gonzalez Hernandez, G.A. Members of the nitronate monooxygenase gene family from Metarhizium brunneum are induced during the process of infection to Plutella xylostella (2020), Appl. Microbiol. Biotechnol., 104, 2987-2997 .
[Torres-Guzman 2021] Torres-Guzman, J.; Padilla-Guerrero, I.; Cervantes-Quintero, K.; Martinez-Vazquez, A.; Ibarra-Guzman, M.; Gonzalez-Hernandez, G. Peculiarities of nitronate monooxygenases and perspectives for in vivo and in vitro applications (2021), Appl. Microbiol. Biotechnol., 105, 8019-8032 .
[Vodovoz 2020] Vodovoz, M.; Gadda, G. Kinetic solvent viscosity effects reveal a protein isomerization in the reductive half-reaction of Neurospora crassa class II nitronate monooxygenase (2020), Arch. Biochem. Biophys., 695, 108625 .
[Su 2019] Su, D.; Kabir, M.P.; Orozco-Gonzalez, Y.; Gozem, S.; Gadda, G. Fluorescence properties of flavin semiquinone radicals in nitronate monooxygenase (2019), ChemBioChem, 20, 1646-1652 .
[Agniswamy 2018] Agniswamy, J.; Reis, R.A.G.; Wang, Y.F.; Smitherman, C.; Su, D.; Weber, I.; Gadda, G. Crystal structure of yeast nitronate monooxygenase from Cyberlindnera saturnus (2018), Proteins, 86, 599-605 .